HslUV protease complex
Organism: Escherichia coli K-12
Complex Portal accession: CPX-2104
Also called: HslU—HslV peptidase; HslU-HslV complex; protease-associated ATPase; ClpQ; ClpYQ; ClpYQ protease; HslV-HslU; HslV peptidase; ATP-dependent HslV-HslU proteinase; caseinolytic protease X; caseinolytic proteinase X; ClpXP ATP-dependent protease; ClpXP protease; ClpXP serine proteinase; HslUV protease; HslUV proteinase; HslVU protease; HslVU proteinase; Protease ClpYQ; Protease CodWX; Proteinase ClpYQ
Assembly: Heterooctadecamer

A proteasome-like degradation complex with two functional subunits: the hslU hexamer forms the ATPase subunit which has chaperone activity and the hslV duodecamer forms the protease subunit. The binding of ATP and its subsequent hydrolysis by hslU are essential for unfolding of protein substrates subsequently hydrolyzed by hslV. hslU recognizes the N-terminal part of its protein substrates and unfolds these before they are guided to hslV for hydrolysis. ATP hydrolysis causes a conformational change in the hslU subunit 'closing' the central pore and 'un-docking' the ATPase unit from the protease by way of flicking the hslU C-terminus from the hslV-hslV interface into the hslU-hslU interface. The complex has been shown to be involved in the specific degradation of heat shock induced transcription factors such as rpoH and sulA. In addition, small hydrophobic peptides are also hydrolyzed by hslV. hslV has weak protease activity even in the absence of hslU, but this activity is induced more than 100-fold in the presence of hslU. Owing to the size of the central pore of both subunits hslUV is not believed to degrade folded proteins.

Properties: Hetero-octadecamer, consisting of the ring-shaped, homo-hexameric ATPase subunit hslU with chaperon activity and the ringshaped, double-homohexameric protease subunit hslV. There are either 3 or 6 ADPs attached to the complex. A second hslU hexamer may attach to the other side of the hslV subunit but the x-ray structures are not clear regarding this extension to the complex.

Gene Ontology: ATP-dependent peptidase activity (GO:0004176); protein denaturation (GO:0030164); ATP binding (GO:0005524); HslUV protease complex (GO:0009376); cellular response to heat (GO:0034605)

Components:
- hslU (ATP-dependent protease ATPase subunit HslU, UniProt P0A6H5), 6 copies
- hslV (ATP-dependent protease subunit HslV, UniProt P0A7B8), 12 copies

EC: 3.4.25.2
PDB structures: 1hqy, 1ht1, 1e94, 1g4a, 1g4b, 1ht2, 1g3i
Evidence: physical interaction evidence used in manual assertion (ECO:0000353); intact:EBI-8754615